Pathway: L-leucine biosynthesis
Organism: Shewanella baltica (strain OS155 / ATCC BAA-1091)

Class: Amino-acid biosynthesis

Sub-pathway: L-leucine from 3-methyl-2-oxobutanoate
Step 1 of 4: 2-isopropylmalate synthase, gene leuA (Sbal_0386), UniProt A3CZK5, EC 2.3.3.13
  3-methyl-2-oxobutanoate + acetyl-CoA + H2O = (2S)-2-isopropylmalate + CoA + H(+) [RHEA:21524]
  Cofactors: Mn(2+)
  Location: Cytoplasm
  Function: Catalyzes the condensation of the acetyl group of acetyl-CoA with 3-methyl-2-oxobutanoate (2-ketoisovalerate) to form 3-carboxy-3-hydroxy-4-methylpentanoate (2-isopropylmalate).
  Evidence for the pathway: by sequence model
Step 2 of 4: 3-isopropylmalate dehydratase large subunit, gene leuC (Sbal_0388), UniProt A3CZK7, EC 4.2.1.33
  (2R,3S)-3-isopropylmalate = (2S)-2-isopropylmalate [RHEA:32287]
  Cofactors: [4Fe-4S] cluster
  Evidence for the pathway: by sequence model
Step 2 of 4: 3-isopropylmalate dehydratase small subunit, gene leuD (Sbal_0389), UniProt A3CZK8, EC 4.2.1.33
  (2R,3S)-3-isopropylmalate = (2S)-2-isopropylmalate [RHEA:32287]
  Evidence for the pathway: by sequence model
